TNF Receptor Associated Factor 2 (TRAF2) Signaling in Cancer
TNF Receptor Associated Factor 2 (TRAF2) Signaling in Cancer. Daniela Siegmund, et al. Cancers (Basel). 2022 Aug;14(16):4055. PMC9406534, F2

TRAF2 and the cIAPs in receptor-induced activation of the classical and alternative NFκB pathway. The activities of TRAF2 and the cIAPs have opposing qualities in the classical (left panel) and alternative (right panel) NFκB signaling pathway. In the classical NFκB pathway TRAF2 and the cIAPs enable signaling, while in the alternative NFκB pathway they act as inhibitors. Importantly, TNFR-induced recruitment of TRAF2 and the cIAPs, which triggers the classical NFκB pathway, is linked with an “inhibitory” relocation of these molecules away from their cytosolic substrate NIK in the alternative NFκB pathway. Therefore, TNFRs eventually stimulate both NFκB signaling pathways despite the opposing quality they have in these pathways. For more details, refer to main text.

Possible Homo sapiens genes, matched automatically to the figure's text: TRAF2, TAB2, CAP1, CAP2, RELB
Possible Mus musculus genes, matched automatically to the figure's text: Traf2, Tab2, ba, Cap1, Cap2, Relb
